Neuropathic pain pathways of Glutamatergic neurons under Mor vs Sal (A) and Mor+Pro vs Mor (B) conditions
Single-cell transcriptomics reveals probiotic reversal of neonatal morphine-induced gene disruptions underlying adolescent pain hypersensitivity. Junyi Tao, et al. bioRxiv. 2025 Jun 03;NA(NA). PMC12157604, F6

Neuropathic pain pathways of Glutamatergic neurons under Mor vs Sal (A) and Mor+Pro vs Mor (B) conditions. Astrocytes under Mor vs Sal (C) and Mor+Pro vs Mor (D) conditions. M vs S, morphine vs saline. MP+M, morphine +probiotics vs morphine. See also Figure S3, S4

Automatic matches of the figure's words to Homo sapiens gene names (unchecked): TAC1, BDNF, ELK1, FOS, MT-CO2, GALE
